Myt1 (MGI:MGI:1100535)
Organism: Mus musculus
Type: Gene Ontology causal activity model

Annotated activities:
- Myt1 has cis-regulatory region sequence-specific DNA binding; input Opalin [direct assay: PMID 17442045]
- Myt1 acts causally upstream of or within regulation of insulin secretion involved in cellular response to glucose stimulus [mutant phenotype: PMID 17928203]
- Myt1 acts causally upstream of or within intracellular glucose homeostasis [mutant phenotype: PMID 17928203]
- Myt1 acts causally upstream of or within diaphragm development [mutant phenotype: PMID 17928203]
- Myt1 acts causally upstream of or within negative regulation of gene expression [mutant phenotype: PMID 17928203]
- Myt1 acts causally upstream of or within regulation of hormone metabolic process [mutant phenotype: PMID 17928203]
- Myt1 acts causally upstream of or within positive regulation of gene expression [mutant phenotype: PMID 17928203]
- Myt1 acts causally upstream of or within endocrine pancreas development [mutant phenotype: PMID 17928203]
- Myt1 acts causally upstream of or within post-embryonic development [mutant phenotype: PMID 17928203]
- Myt1 has protein binding; input Sin3b [physical interaction: PMID 15935060]
- Myt1 has protein binding [physical interaction: PMID 15935060]
Other statements:
- Myt1 (located in nucleus) [direct assay: PMID 9373037]